EC 1.1.1.365: D-galacturonate reductase (BRENDA) (part 1 of 2)
Reaction: L-galactonate + NADP+ = D-galacturonate + NADPH + H+
Class: Oxidoreductases > Acting on the CH-OH group of donors > With NAD+ or NADP+ as acceptor
Synonyms: AKR2, AnGaaA, AnGar1, Cd-GAR, D-galacturonate reductase, D-galacturonic acid reductase, D-galacturonic acid reductases, FaGalUR, gaaA, GalA reductase, galacturonate reductase, GalUR, gar1, GAR2, NADPH-dependent D-galacturonate reductase, PcGOR
BRENDA pathways: ascorbate metabolism; degradation of sugar acids; lipid metabolism
KEGG pathways: Ascorbate and aldarate metabolism; Glycerolipid metabolism; Pentose and glucuronate interconversions
MetaCyc pathways: D-galacturonate degradation IV; L-ascorbate biosynthesis V (euglena, D-galacturonate pathway); L-ascorbate biosynthesis VII (plants, D-galacturonate pathway); cytidine-5'-diphosphate-glycerol biosynthesis

Protein in Aspergillus niger: studied in [Kuivanen 2012, Martens-Uzunova 2008, Mojzita 2010]; gaaA (A8DRH9) [Sloothaak 2014]; An16g04770 (A2R7U3), gaaA (A8DRH9) [Harth 2020]
Natural substrates and products in Aspergillus niger: D-galacturonate + NADPH + H+ -> L-galactonate + NADP+ [Kuivanen 2012, Martens-Uzunova 2008, Mojzita 2010, Harth 2020]; D-galacturonate + NADPH + H+ <=> L-galactonate + NADP+ [Sloothaak 2014]; L-galactonate + NAD+ <=> D-galacturonate + NADH + H+ [Harth 2020]; L-galactonate + NADP+ <=> D-galacturonate + NADPH + H+ [Harth 2020]
Substrates and products in Aspergillus niger: D-galacturonate + NADH + H+ <=> L-galactonate + NAD+ [Martens-Uzunova 2008]; D-galacturonate + NADPH + H+ <=> L-galactonate + NADP+ [Martens-Uzunova 2008]; D-glucuronate + NADH + H+ -> ? [Martens-Uzunova 2008]; D-glucuronate + NADPH + H+ -> ? [Martens-Uzunova 2008]; L-galactonate + NAD+ <=> D-galacturonate + NADH + H+ [Martens-Uzunova 2008]; L-galactonate + NADP+ <=> D-galacturonate + NADPH + H+ [Martens-Uzunova 2008]
Cofactors in Aspergillus niger: NADPH [Kuivanen 2012, Mojzita 2010, Sloothaak 2014, Harth 2020]; NADH [Martens-Uzunova 2008, Harth 2020]; NADPH (preferred cofactor) [Martens-Uzunova 2008]; NADP+ [Sloothaak 2014, Harth 2020]; the enzyme accepts NADPH as well as NADH as cofactor. But its catalytic efficiency for GalA reduction is approximately 50fold higher with NADPH than with NADH [Harth 2020]; the wild-type enzyme Gar1 accepts NADPH but not NADH as cofactor [Harth 2020]; NAD+ [Harth 2020]
Inhibitors (-) in Aspergillus niger: NADP+ (mutant enzyme R267L shows a considerable sensitivity at the lower (0.16 mM) but not at the higher (0.8 mM) NADH concentration) [Harth 2020]
KM in Aspergillus niger: 0.036 mM for NADPH (with D-galacturonate as cosubstrate, in 10 mM sodium phosphate, at pH 7.2 and 22°C) [Martens-Uzunova 2008]; 0.175 mM for D-galacturonate (with NADPH as cosubstrate, in 10 mM sodium phosphate, at pH 7.2 and 22°C) [Martens-Uzunova 2008]; 0.326 mM for NADH (with D-galacturonate as cosubstrate, in 10 mM sodium phosphate, at pH 7.2 and 22°C) [Martens-Uzunova 2008]; 7.11 mM for D-galacturonate (with NADH as cosubstrate, in 10 mM sodium phosphate, at pH 7.2 and 22°C) [Martens-Uzunova 2008]
kcat in Aspergillus niger: 0.08 s-1 for L-galactonate (with NAD+ as cosubstrate, in 10 mM sodium phosphate, at pH 7.2 and 22°C) [Martens-Uzunova 2008]; 0.13 s-1 for D-glucuronate (with NADH as cosubstrate, in 10 mM sodium phosphate, at pH 7.2 and 22°C) [Martens-Uzunova 2008]; 0.16 s-1 for L-galactonate (with NADP+ as cosubstrate, in 10 mM sodium phosphate, at pH 7.2 and 22°C) [Martens-Uzunova 2008]; 3.11 s-1 for D-glucuronate (with NADPH as cosubstrate, in 10 mM sodium phosphate, at pH 7.2 and 22°C) [Martens-Uzunova 2008]; 4.98 s-1 for NADH (with D-galacturonate as cosubstrate, in 10 mM sodium phosphate, at pH 7.2 and 22°C) [Martens-Uzunova 2008]; 5.45 s-1 for D-galacturonate (with NADH as cosubstrate, in 10 mM sodium phosphate, at pH 7.2 and 22°C) [Martens-Uzunova 2008]; 6.88 s-1 for D-galacturonate (with NADPH as cosubstrate, in 10 mM sodium phosphate, at pH 7.2 and 22°C) [Martens-Uzunova 2008]; 7.11 s-1 for NADPH (with D-galacturonate as cosubstrate, in 10 mM sodium phosphate, at pH 7.2 and 22°C) [Martens-Uzunova 2008]
kcat/KM in Aspergillus niger: 0.767 mM-1 s-1 for D-galacturonate (with NADH as cosubstrate, in 10 mM sodium phosphate, at pH 7.2 and 22°C) [Martens-Uzunova 2008]; 15.72 mM-1 s-1 for NADH (with D-galacturonate as cosubstrate, in 10 mM sodium phosphate, at pH 7.2 and 22°C) [Martens-Uzunova 2008]; 39.29 mM-1 s-1 for D-galacturonate (with NADPH as cosubstrate, in 10 mM sodium phosphate, at pH 7.2 and 22°C) [Martens-Uzunova 2008]; 197.2 mM-1 s-1 for NADPH (with D-galacturonate as cosubstrate, in 10 mM sodium phosphate, at pH 7.2 and 22°C) [Martens-Uzunova 2008]
Specific activity in Aspergillus niger: 0.12 µmol/min/mg (with NAD+ and L-galactonate as substrates, in 10 mM sodium phosphate, at pH 7.2 and 22°C) [Martens-Uzunova 2008]; 0.17 µmol/min/mg (with NADH and D-glucuronate as substrates, in 10 mM sodium phosphate, at pH 7.2 and 22°C) [Martens-Uzunova 2008]; 0.21 µmol/min/mg (with NADP+ and L-galactonate as substrates, in 10 mM sodium phosphate, at pH 7.2 and 22°C) [Martens-Uzunova 2008]; 3.9 µmol/min/mg (with NADPH and D-glucuronate as substrates, in 10 mM sodium phosphate, at pH 7.2 and 22°C) [Martens-Uzunova 2008]; 6.9 µmol/min/mg (with NADH and D-galacturonate as substrates, in 10 mM sodium phosphate, at pH 7.2 and 22°C) [Martens-Uzunova 2008]; 8.7 µmol/min/mg (with NADPH and D-galacturonate as substrates, in 10 mM sodium phosphate, at pH 7.2 and 22°C) [Martens-Uzunova 2008]
Function in Aspergillus niger: malfunction (deletion of the NADPH-dependent D-galacturonate reductase gene results in strains unable to grow on D-galacturonate) [Mojzita 2010]; metabolism (after import via the D-galacturonic acid transporter encoded by An14g04280, D-galacturonic acid is catabolized by three key enzymes: D-galacturonic acid reductase, L-galactonate dehydratase, and 2-keto-3-deoxy-galactonate aldolase, in Aspegillus niger. The first step in the D-galacturonic acid metabolism is the enzymatic conversion of D-galacturonic acid to L-galactonic acid by D-galacturonic acid reductase. Overexpression of the Aspergillus niger GatA transporter leads to preferential uptake of D-galacturonic acid over D-xylose of mutant strain JS013 and enanced use of D-galacturonic acid compared to D-xylose. Increased activity of the D-galacturonic acid metabolic pathway is observed for strain JS013 transformant strain in comparison to the control) [Sloothaak 2014]; evolution (AnGaaA is identified as the bona fide GalA reductase in Aspergillus niger. AnGaaA is not related to Gar1 proteins) [Harth 2020]
Source tissue in Aspergillus niger: mycelium [Martens-Uzunova 2008, Sloothaak 2014]; culture condition:D-galacturonate-grown cell [Mojzita 2010]
Variants in Aspergillus niger: K261M (site-directed mutagenesis, the recombinant yeast strain expressing the enzyme mutant shows increased activity with NADH in L-galacturonate reduction compared to wild-type) [Harth 2020]; K261M (the mutation confers AnGar1 the ability to accept NADH in addition to NADPH. Mutation partly abolishes the AnGar1 activity with NADPH as the cofactor) [Harth 2020]; K261M/R267L (mutation confers NADH specificity to the enzyme. Mutation almost fully abolishes the AnGar1 activity with NADPH as the cofactor) [Harth 2020]; K261M/R267L (site-directed mutagenesis, the recombinant yeast strain expressing the enzyme mutant shows increased activity with NADH in L-galacturonate reduction compared to wild-type) [Harth 2020]; establishment of the production of L-galactonate (GalOA) or the full GalA catabolic pathway in Saccharomyces cerevisiae using the enzyme mutant K261M/R267L with increased NADH activity, and coupling the reduction of GalA to the oxidation of the sugar alcohol sorbitol that has a higher reduction state compared to glucose for yielding the necessary redox cofactors. By choosing a suitable sorbitol dehydrogenase, yeast strains are designed in which the sorbitol metabolism yields a surplus of either NADPH or NADH [Harth 2020]; R267L (site-directed mutagenesis, the recombinant yeast strain expressing the enzyme mutant shows increased activity with NADH in L-galacturonate reduction compared to wild-type) [Harth 2020]; R267L (the mutation confers AnGar1 the ability to accept NADH in addition to NADPH. Mutation partly abolishes the AnGar1 activity with NADPH as the cofactor) [Harth 2020]
Subunits in Aspergillus niger: x * 44000, His6-tagged enzyme, SDS-PAGE [Martens-Uzunova 2008]
Molecular weight in Aspergillus niger: 44000 Da (x * 44000, His6-tagged enzyme, SDS-PAGE) [Martens-Uzunova 2008]
pH optimum in Aspergillus niger: 7 (assay at) [Sloothaak 2014]
Cloning in Aspergillus niger: expressed in Escherichia coli DH5alpha cells [Martens-Uzunova 2008]; gene gaaA, expression analysis in wild-type strain and in a strain overexpressing the D-galacturonic acid-specific GatA transporter [Sloothaak 2014]; expression in Saccharomyces cerevisie [Harth 2020]; gene gaaA, recombinant expression of wild-type enzyme in Saccharomyces cerevisiae strain SiHY001 [Harth 2020]; gene gar1, recombinant expression of wild-type and mutant enzymes in Saccharomyces cerevisiae strain SiHY001, real-time PCR expression analysis [Harth 2020]
Application in Aspergillus niger: synthesis (L-galactonate shows potential applications as an additive to nutrients and cosmetics. AnGar1 variants are developed that represent the a GalA reductases with a higher preference for NADH compared to NADPH. The altered cofactor-specificity enables the coupling of GalA reduction to glycolysis, resulting in higher yields of GalOA when glucose is used as a redox donor. The engineered AnGar1 should prove valuable for D-galacturonic acid utilization in pectin-rich hydrolysates, which contain neutral sugars such as glucose, galactose, or arabinose, all of which are funneled into glycolysis. The NADH-dependent GalA reductases can facilitate the coupling of L-galactonate production to the oxidation of glycerol, an abundant waste product that can be supplemented to pectin-rich hydrolysates) [Harth 2020]
Names used in Aspergillus niger: gaaA [Kuivanen 2012, Martens-Uzunova 2008, Mojzita 2010, Sloothaak 2014, Harth 2020]; NADPH-dependent D-galacturonate reductase [Mojzita 2010]; AnGaaA [Harth 2020]; AnGar1 [Harth 2020]; D-galacturonic acid reductase [Harth 2020]; D-galacturonic acid reductases [Harth 2020]; GalA reductase [Harth 2020]; gar1 [Harth 2020]

Protein in Euglena gracilis: studied in [Ishikawa 2006]
Natural substrates and products in Euglena gracilis: D-galacturonate + NADPH + H+ => L-galactonate + NADP+ [Ishikawa 2006]
Substrates and products in Euglena gracilis: D-galactose + NADPH + H+ => ? (14.9% activity compared to D-glucuronate) [Ishikawa 2006]; D-galacturonate + NADH + H+ => L-galactonate + NAD+ (17.7% activity compared to NADPH) [Ishikawa 2006]; D-galacturonate + NADPH + H+ => L-galactonate + NADP+ (100% activity) [Ishikawa 2006]; D-glucose + NADPH + H+ => ? (14.6% activity compared to D-glucuronate) [Ishikawa 2006]; D-glucuronate + NADPH + H+ -> ? (82.4% activity compared to D-glucuronate) [Ishikawa 2006]; D-xylose + NADPH + H+ -> ? (29.9% activity compared to D-glucuronate) [Ishikawa 2006]; DL-glyceraldehyde + NADPH + H+ => ? (14.2% activity compared to D-glucuronate) [Ishikawa 2006]; L-arabinose + NADPH + H+ => ? (14.2% activity compared to D-glucuronate) [Ishikawa 2006]; L-galactose + NADPH + H+ => ? (18.8% activity compared to D-glucuronate) [Ishikawa 2006]; the enzyme does not catalyze the reverse reaction with L-galactonate and NADP+ and does not utilize 4-nitrobenzaldehyde or menadione [Ishikawa 2006]
Cofactors in Euglena gracilis: NADPH (the enzyme prefers NADPH over NADH (ratio of 10 to 1.8)) [Ishikawa 2006]
Metals and ions in Euglena gracilis: Cu2+ (135.3% activity at 5 mM) [Ishikawa 2006]; not influenced by Ca2+, Co2+, Mn2+, Ni2+, Zn2+, and Fe2+ [Ishikawa 2006]
Activators (+) in Euglena gracilis: H2O2 (the enzyme is activated by 0.1 mM H2O2) [Ishikawa 2006]; not influenced by EDTA, BCS, dithiothreiol, , and p-chloromercuribenzoate, L-GalL, and AsA [Ishikawa 2006]
Inhibitors (-) in Euglena gracilis: N-ethylmaleimide (84% residual activity at 1 mM) [Ishikawa 2006]
KM in Euglena gracilis: 0.0625 mM for NADPH (in 50 mM Tris-HCl (pH 7.2), at 25°C) [Ishikawa 2006]; 3.79 mM for D-galacturonate (in 50 mM Tris-HCl (pH 7.2), at 25°C) [Ishikawa 2006]; 4.67 mM for D-glucuronate (in 50 mM Tris-HCl (pH 7.2), at 25°C) [Ishikawa 2006]; 8.48 mM for D-xylose (in 50 mM Tris-HCl (pH 7.2), at 25°C) [Ishikawa 2006]
kcat in Euglena gracilis: 0.06 s-1 for D-xylose (in 50 mM Tris-HCl (pH 7.2), at 25°C) [Ishikawa 2006]; 0.19 s-1 for D-glucuronate (in 50 mM Tris-HCl (pH 7.2), at 25°C) [Ishikawa 2006]; 0.19 s-1 for D-galacturonate (in 50 mM Tris-HCl (pH 7.2), at 25°C) [Ishikawa 2006]
kcat/KM in Euglena gracilis: 0.00697 mM-1 s-1 for D-xylose (in 50 mM Tris-HCl (pH 7.2), at 25°C) [Ishikawa 2006]; 0.04135 mM-1 s-1 for D-glucuronate (in 50 mM Tris-HCl (pH 7.2), at 25°C) [Ishikawa 2006]; 0.05095 mM-1 s-1 for D-galacturonate (in 50 mM Tris-HCl (pH 7.2), at 25°C) [Ishikawa 2006]
Specific activity in Euglena gracilis: 0.00422 µmol/min/mg (crude extract, at pH 7.2 and at 25°C) [Ishikawa 2006]; 0.671 µmol/min/mg (after 159fold purification, at pH 7.2 and at 25°C) [Ishikawa 2006]
Function in Euglena gracilis: metabolism (D-galacturonic acid reductase is a key enzyme of the ascorbate biosynthesis pathway) [Ishikawa 2006]
Expression in Euglena gracilis: the enzyme is not regulated by L-galactono-1,4-lactone and ascorbate [Ishikawa 2006]
Subunits in Euglena gracilis: monomer (1 * 38000, SDS-PAGE) [Ishikawa 2006]
Molecular weight in Euglena gracilis: 38000 Da (1 * 38000, SDS-PAGE) [Ishikawa 2006]; 39000 Da (gel filtration) [Ishikawa 2006]
pH optimum in Euglena gracilis: 7.2 [Ishikawa 2006]
pH range in Euglena gracilis: 6.5-9 (about 75, 65 and 18.5% of maximum activity at pH 6.5, 8.0 and 9.0, respectively) [Ishikawa 2006]
Purification in Euglena gracilis: CM-Sepharose column chromatography, ammonium sulfate precipitation, butyl Toyopearl column chromatography, and HiTrap Blue column chromatography [Ishikawa 2006]
Names used in Euglena gracilis: D-galacturonic acid reductase [Ishikawa 2006]

Protein in Fragaria x ananassa: studied in [Venkatesh 2012, Hemavath 2011, Agius 2003, Hemavath 2009]; GALUR (O49133) (Fragaria chiloensis x Fragaria virginiana) [Yang 2013, Amaya 2015, Lim 2016]; GALUR (O49133) (cv. Fenglaixiang, Fragaria chiloensis x Fragaria virginiana) [Cai 2015]
Natural substrates and products in Fragaria x ananassa: D-galacturonate + NADPH + H+ -> L-galactonate + NADP+ [Agius 2003, Hemavath 2009]; D-galacturonate + NADPH + H+ <=> L-galactonate + NADP+ [Yang 2013, Cai 2015]
Substrates and products in Fragaria x ananassa: D-glucuronate + NADPH + H+ -> ? [Agius 2003]
Cofactors in Fragaria x ananassa: NADPH (dependent on) [Agius 2003]; NADPH [Hemavath 2009, Yang 2013, Cai 2015]; NADP+ [Yang 2013, Cai 2015]
Function in Fragaria x ananassa: physiological function (enzyme expression correlates with changing ascorbic acid content in strawberry fruit during ripening. Overexpression of the enzyme in Arabidopsis thaliana enhances vitamin C content 2-3fold) [Agius 2003]; physiological function (overexpression of strawberry D-galacturonic acid reductase in potato leads to accumulation of vitamin C with enhanced abiotic stress tolerance induced by methyl viologen, NaCl or mannitol) [Hemavath 2009]; metabolism (D-galacturonate reductase (GalUR) is important in the ascorbic acid biosynthetic pathway) [Yang 2013]; physiological function (D-galacturonate reductase (GalUR) plays a prominent role in the regulation of the ascorbate biosynthetic pathway. The overexpression of gene GalUR gene enhances the level of ascorbate and Fe(II) of transgenic tomato plants which show better growth than wild-type plants under iron stresses. Ascorbate is a cofactor for many enzymes and affects the expression of genes involved in defense signaling pathways. It plays an important role as an antioxidant and protects the plant during oxidative damage by scavenging free radicals and reactive oxygen species that are generated during photosynthesis, oxidative metabolism and various abiotic stresses including excess light, soil water stress, UV-B radiation, and ozone) [Yang 2013]; physiological function (all of transgenic Solanum lycopersicum lines overexpressing the Fragaria ananassa D-galacturonic acid reductase gene are morphologically indistinguishable over different generations from control lines both in vegetative traits, such as leaf size or plant height, and fruit traits such as color or size. The majority of transgenic plants display a slight increase in fruit yield, up to 1.4fold, which is a consequence of an increase in the number of fruits rather than an increase in fruit weight. The plants show no significant changes in soluble solids of transgenic plants, but a reduction in acidity. Transgenic lines show a moderate increase on AsA content, and complex changes in metabolites are found in transgenic fruits. Phenotypes, overview) [Amaya 2015]; physiological function (the D-galacturonic acid reductase catalyzes the conversion of D-galacturonic acid to L-galactonic acid in plant. The D-galacturonic acid, known as an abundant component of the cell wall, is a degradation product of pectin in senescencing plant cells. The expression levels of FaGalUR are correlated with increased ascorbate content in ripe strawberry fruit. Fragaria x ananassa gene FaGalUR expression improves salt and cold tolerance in Solanum lycopersicum fruits, and improves tolerance to oxidative stress in tomato) [Cai 2015]
Source tissue in Fragaria x ananassa: fruit [Agius 2003, Yang 2013, Lim 2016, Cai 2015]; leaf [Yang 2013, Lim 2016, Cai 2015]
Variants in Fragaria x ananassa: stable overexpressing the Fragaria GalUR gene results in 2.6fold increase of ascorbate in fruits and 1.6fold increase of ascorbate in leaves compared to non-transformed wild-type tomato, the levels of ascorbate are positively correlated with increased GalUR activity. The transgenic plants show enhanced tolerance to iron deficiency compared to wild-type plants. Under Fe(II) deficiency condition the plant height of transgenic plants is 1.2-1.7times higher, the ascorbate content is 1.8-2.8times higher, and the Fe2+ content is 1.1-1.4times higher compared to wild-type [Yang 2013]; transgenic tomatoes with increased ascorbic acid contents due to overexpression of the enzyme are found to be more tolerant to abiotic stresses induced by viologen, NaCl, or mannitol than non-transformed plants. In leaf disc senescence assay, the tolerance of these transgenic plants is better than control plants because they retain higher chlorophyll contents. Under salt stress of less than 200 mM NaCl. These transgenic plants survive, while control plants are unable to survive such high salt stress. Ascorbic acid contents in the transgenic plants are inversely correlated with malondialdehyde contents, especially under salt stress conditions. Higher expression levels of antioxidant genes (APX and CAT) are also found in these transgenic plants compared to that in the control plants. No detectable difference in SOD expression is found between transgenic plants and control plants. Phenotype, detailed overview [Lim 2016]; gene FaGalUR-overexpressing Solanum lycopersicum plants show enhanced ascorbic acid levels, tolerance to abiotic stresses induced by oxidization (methyl viologen), salt (NaCl), and cold compared to the wild-type plants, overview. Ascorbate accumulation in tomato can be enhanced by regulating Fragaria x ananassa GalUR gene [Cai 2015]
pH optimum in Fragaria x ananassa: 7.2 (assay at) [Cai 2015]
Temperature optimum in Fragaria x ananassa: 25 °C (assay at) [Cai 2015]
Cloning in Fragaria x ananassa: expressed in Solanum tuberosum cultivar Taedong Valley [Venkatesh 2012, Hemavath 2009]; expressed in Solanum tuberosum via Agrobacterium tumefaciens-mediated transformation [Hemavath 2011]; expressed in Arabidopsis thaliana and in Escherichia coli XL1-Blue MRF' cells [Agius 2003]; gene GalUR, recombinant stable overexpression in Solanum lycopersicum cv. Zhongshu 4 leaves and fruits via Agrobacterium tumefaciens strain C58C1 transfection method using the pCB302-3 vector and CaMV 35S promoter, reverse transcriptase-PCR expression analysis. The transgenic plants show 2.2-2.5fold increased enzyme activity compared to wild-type [Yang 2013]; ORF FaGalUR is recombinantly expressed in Solanum lycopersicum from plasmid pPGGUSI, which contains a 4.8 Kb promoter fragment of the polygalacturonase (PG) gene and its terminator, or from a plasmid containing the 35S CaMV promoter, mobilized from Escherichia coli by triparental mating, via Agrobacterium tumefaciens strain LBA4404 in tomato plants, PCR expression analysis. FaGalUR expression driven by the CaMV 35S promoter causes the expression of the gene in most parts of the plants, while in the second, FaGalU, is expressed under the control of the tomato fruit ripening-specific PG promoter. All of the transgenic lines are morphologically indistinguishable over different generations from control lines both in vegetative traits, such as leaf size or plant height, and fruit traits such as color or size. The majority of transgenic plants display a slight increase in fruit yield, up to 1.4fold, which is a consequence of an increase in the number of fruits rather than an increase in fruit weight. No significant changes in soluble solids of transgenic plants, but a reduction in acidity [Amaya 2015]; gene GalUR, recombinant stable overexpression in Solanum lycopersicum cv. H15 leaves and fruits using Agrobacterium tumefaciens strain EHA 105 transfection method, the pNW2300 vector, and the CaMV35S promoter. The transgenic plants show increased enzyme content and activity compared to wild-type. Semi-quantitative RT-PCR expression analysis, increased ascorbic acid content is correlated with high level of transcript expression, that is 2-3fold increased compared to wild-type [Lim 2016]; gene GalUR, recombinant overexpression in Solanum lycopersicum cv. Ailsa Craig leaves and fruits via Agrobacterium tumefaciens strain C58C1 transfection resulting in 2fold and 1.6fold increase in ascorbate level in tomato fruit and leaf, respectively, which correlates positively with FaGalUR transcriptional abundance and enzyme GalUR activity compared to wild-type plants, real-time PCR expression analysis [Cai 2015]
Purification in Fragaria x ananassa: glutathione agarose column chromatography [Agius 2003]
Application in Fragaria x ananassa: nutrition (accumulation of high levels of ascorbate using GalUR gene overepression in tomato fruits. Tomato fruits are considered a major dietary source of vitamin C in many countries, because it is consumed regularly and in large quantities. Tomato also serves as a fruit model for other crops species with fleshy berry. Accordingly, it is very important to monitor and to increase the vitamin C content in tomato fruit, for meeting the consumer demand and health requirements for high nutrition, e.g. by overexpressing D-galacturonate reductase) [Cai 2015]
Names used in Fragaria x ananassa: D-galacturonic acid reductase [Venkatesh 2012, Hemavath 2011, Agius 2003, Hemavath 2009]; GalUR [Venkatesh 2012, Hemavath 2011, Agius 2003, Hemavath 2009, Yang 2013, Amaya 2015, Lim 2016, Cai 2015]; AKR2 [Agius 2003, Amaya 2015]; D-galacturonate reductase [Amaya 2015]; FaGalUR (ORF name) [Amaya 2015]; FaGalUR [Cai 2015]

Protein in Trichoderma reesei: studied in [Kuivanen 2012, Kuorelahti 2005]; anamorph Trichoderma reesei [Mojzita 2010]
Natural substrates and products in Trichoderma reesei: D-galacturonate + NADPH + H+ -> L-galactonate + NADP+ [Kuivanen 2012, Mojzita 2010]
Substrates and products in Trichoderma reesei: D-galacturonate + NADPH + H+ <=> L-galactonate + NADP+ [Kuorelahti 2005]; D-glucuronic acid + NADPH + H+ -> ? [Kuorelahti 2005]; DL-glyceraldehyde + NADPH + H+ -> ? [Kuorelahti 2005]; L-galactonate + NADP+ <=> D-galacturonate + NADPH + H+ [Kuorelahti 2005]; no activity with NADH and D-glucose, D-fructose, D-xylose, D-galactose, L-arabinose, or D-mannose. No backward reaction with L-gulonic acid, glycerol, D-arabitol, L-arabitol, xylitol, galactitol, or ribitol [Kuorelahti 2005]
Cofactors in Trichoderma reesei: NADPH [Kuivanen 2012, Mojzita 2010]; NADPH (dependent on) [Kuorelahti 2005]
KM in Trichoderma reesei: 0.001 mM for NADP+ (in 100 mM sodium phosphate (pH 7.0), at 22°C) [Kuorelahti 2005]; 0.03 mM for NADPH (in 100 mM sodium phosphate (pH 7.0), at 22°C) [Kuorelahti 2005]; 4 mM for L-galactonate (in 100 mM sodium phosphate (pH 7.0), at 22°C) [Kuorelahti 2005]; 6 mM for DL-glyceraldehyde (in 100 mM sodium phosphate (pH 7.0), at 22°C) [Kuorelahti 2005]; 6 mM for D-galacturonate (in 100 mM sodium phosphate (pH 7.0), at 22°C) [Kuorelahti 2005]; 11 mM for D-glucuronic acid (in 100 mM sodium phosphate (pH 7.0), at 22°C) [Kuorelahti 2005]
Function in Trichoderma reesei: malfunction (deletion of the NADPH-dependent D-galacturonate reductase gene results in strains unable to grow on D-galacturonate) [Mojzita 2010]
Source tissue in Trichoderma reesei: culture condition:D-galacturonate-grown cell [Mojzita 2010, Kuorelahti 2005]
Subunits in Trichoderma reesei: x * 40000, SDS-PAGE [Kuorelahti 2005]
Molecular weight in Trichoderma reesei: 40000 Da (x * 40000, SDS-PAGE) [Kuorelahti 2005]
Cloning in Trichoderma reesei: expressed in Saccharomyces cerevisiae strain CEN.PK2-1B [Kuorelahti 2005]
Purification in Trichoderma reesei: Fractogel TSK DEAE-650 column chromatography [Kuorelahti 2005]
Names used in Trichoderma reesei: gar1 [Kuivanen 2012, Mojzita 2010]; NADPH-dependent D-galacturonate reductase [Mojzita 2010]; D-galacturonic acid reductase [Kuorelahti 2005]

Protein in Botrytis cinerea: studied in [Zhang 2011]
Natural substrates and products in Botrytis cinerea: D-galacturonate + NADPH + H+ <=> L-galactonate + NADP+ [Zhang 2011]
Substrates and products in Botrytis cinerea: D-glucuronate + NADPH + H+ <=> ? [Zhang 2011]
Cofactors in Botrytis cinerea: NADPH [Zhang 2011]
KM in Botrytis cinerea: 0.12 mM for D-glucuronate (isoform GAR1, 10 mM sodium phosphate, pH 7.0, at 22°C) [Zhang 2011]; 1 mM for D-glucuronate (isoform GAR2, 10 mM sodium phosphate, pH 7.0, at 22°C) [Zhang 2011]; 1.4 mM for D-galacturonate (isoform GAR2, 10 mM sodium phosphate, pH 7.0, at 22°C) [Zhang 2011]; 2.5 mM for D-galacturonate (isoform GAR1, 10 mM sodium phosphate, pH 7.0, at 22°C) [Zhang 2011]
Expression in Botrytis cinerea: up-regulated (isoform GAR1 is induced about 10fold, while isoform GAR2 is strongly induced in cultures with D-galacturonic acid, pectate, and pectin as carbon source at 3 h after transfer, compared to continuous growth in glucose-containing culture) [Zhang 2011]
Subunits in Botrytis cinerea: x * 36900, isoform GAR1, calculated from amino acid sequence [Zhang 2011]; x * 49200, isoform GAR2, calculated from amino acid sequence [Zhang 2011]
Molecular weight in Botrytis cinerea: 36900 Da (x * 36900, isoform GAR1, calculated from amino acid sequence) [Zhang 2011]; 49200 Da (x * 49200, isoform GAR2, calculated from amino acid sequence) [Zhang 2011]
Cloning in Botrytis cinerea: expressed in Escherichia coli BL21 cells [Zhang 2011]
Names used in Botrytis cinerea: gar1 (isoform) [Zhang 2011]; GAR2 (isoform) [Zhang 2011]

References:
[Zhang 2011] Zhang, L.; Thiewes, H.; van Kan, J.A. The D-galacturonic acid catabolic pathway in Botrytis cinerea (2011), Fungal Genet. Biol., 48, 990-997.
[Kuivanen 2012] Kuivanen, J.; Mojzita, D.; Wang, Y.; Hilditch, S.; Penttilä, M.; Richard, P.; Wiebe, M.G. Engineering filamentous fungi for conversion of D-galacturonic acid to L-galactonic acid (2012), Appl. Environ. Microbiol., 78, 8676-8683.
[Martens-Uzunova 2008] Martens-Uzunova, E.S.; Schaap, P.J. An evolutionary conserved D-galacturonic acid metabolic pathway operates across filamentous fungi capable of pectin degradation (2008), Fungal Genet. Biol., 45, 1449-1457.
[Mojzita 2010] Mojzita, D.; Wiebe, M.; Hilditch, S.; Boer, H.; Penttilae, M.; Richard, P. Metabolic engineering of fungal strains for conversion of D-galacturonate to meso-galactarate (2010), Appl. Environ. Microbiol., 76, 169-175.
[Kuorelahti 2005] Kuorelahti, S.; Kalkkinen, N.; Penttilä, M.; Londesborough, J.; Richard, P. Identification in the mold Hypocrea jecorina of the first fungal D-galacturonic acid reductase (2005), Biochemistry, 44, 11234-11240.
[Ishikawa 2006] Ishikawa, T.; Masumoto, I.; Iwasa, N.; Nishikawa, H.; Sawa, Y.; Shibata, H.; Nakamura, A.; Yabuta, Y.; Shigeoka, S. Functional characterization of D-galacturonic acid reductase, a key enzyme of the ascorbate biosynthesis pathway, from Euglena gracilis (2006), Biosci. Biotechnol. Biochem., 70, 2720-2726.
[Venkatesh 2012] Venkatesh, J.; Upadhyaya, C.; Yu, J.; Hemavathi, A.; Kim, D.; Strasser, R.; Park, S. Chlorophyll a fluorescence transient analysis of transgenic potato overexpressing D-galacturonic acid reductase gene for salinity stress tolerance (2012), Hortic. Environ. Biotechnol., 53, 320-328.
[Hemavath 2011] Hemavath, H.; Upadhyaya, C.; Akula, N.; Kim, H.; Jeon, J.; Ho, O.; Chun, S.; Kim, D.; Park, S. Biochemical analysis of enhanced tolerance in transgenic potato plants overexpressing D-galacturonic acid reductase gene in response to various abiotic stresses (2011), Mol. Breed., 28, 105-115.
[Agius 2003] Agius, F.; Gonzalez-Lamothe, R.; Caballero, J.L.; Munoz-Blanco, J.; Botella, M.A.; Valpuesta, V. Engineering increased vitamin C levels in plants by overexpression of a D-galacturonic acid reductase (2003), Nat. Biotechnol., 21, 177-181.
[Hemavath 2009] Hemavath, H.; Upadhyaya, C.; Young, K.; Akula, N.; Kim, H.; Heung, J.; Oh, O.; Aswath, C.; Chun, S.; Kim, D.; Park, S. Over-expression of strawberry D-galacturonic acid reductase in potato leads to accumulation of vitamin C with enhanced abiotic stress tolerance (2009), Plant Sci., 177, 659-667.
[Yang 2013] Yang, J.; Liu, Y.; Huang, J.; Li, J.; Shi, Y.; Liu, Y. Accumulation of vitamin C and enhanced tolerance to iron deficiency stress in transgenic tomato with GalUR gene (2013), Adv. Mater. Res., 749, 277-282 .
[Sloothaak 2014] Sloothaak, J.; Schilders, M.; Schaap, P.J.; de Graaff, L.H. Overexpression of the Aspergillus niger GatA transporter leads to preferential use of D-galacturonic acid over D-xylose (2014), AMB Express, 4, 66 .
[Amaya 2015] Amaya, I.; Osorio, S.; Martinez-Ferri, E.; Lima-Silva, V.; Doblas, V.G.; Fernandez-Munoz, R.; Fernie, A.R.; Botella, M.A.; Valpuesta, V. Increased antioxidant capacity in tomato by ectopic expression of the strawberry D-galacturonate reductase gene (2015), Biotechnol. J., 10, 490-500 .
[Lim 2016] Lim, M.; Jeong, B.; Jung, M.; Harn, C. Transgenic tomato plants expressing strawberry D-galacturonic acid reductase gene display enhanced tolerance to abiotic stresses (2016), Plant Biotechnol. Rep., 10, 105-116 .
[Cai 2015] Cai, X.; Zhang, C.; Ye, J.; Hu, T.; Ye, Z.; Li, H.; Zhang, Y. Ectopic expression of FaGalUR leads to ascorbate accumulation with enhanced oxidative stress, cold, and salt tolerance in tomato (2015), Plant Growth Regul., 76, 187-197 .
[Harth 2020] Harth, S.; Wagner, J.; Sens, T.; Choe, J.Y.; Benz, J.P.; Weuster-Botz, D.; Oreb, M. Engineering cofactor supply and NADH-dependent D-galacturonic acid reductases for redox-balanced production of L-galactonate in Saccharomyces cerevisiae (2020), Sci. Rep., 10, 19021 .